MNXR113710: reaction in the MetaNetX namespace

Reaction: 3-Deoxo-4b-deoxypaxilline + H(+) + O2 + NADPH = beta-10-hydroxy-12-demethyl-11,12-dehydropaspaline + NADP(+) + H2O
Mass and charge balanced.
EC numbers: 1.14.13.-

The same reaction in each source database:
- KEGG R10357: 12-Demethyl-11,12-dehydropaspaline + Oxygen + NADPH + H+ <=> beta-PC-M6 + NADP+ + H2O
- ModelSEED rxn40178: NADPH + O2 + H+ + 12-Demethyl-11,12-dehydropaspaline = H2O + NADP + beta-PC-M6
